# solute carrier family 39 (zinc transporter), member 12
KEGG ortholog K14718
Symbol: SLC39A12, ZIP12

## Pathways
* Alzheimer disease (map05010)
* Parkinson disease (map05012)

## Genes in model organisms
* Homo sapiens (human): SLC39A12
* Mus musculus (house mouse): Slc39a12
* Rattus norvegicus (rat): Slc39a12
